Causal activity model. Organism: Homo sapiens.

1. G protein-coupled receptor activity, enabled by SMO [PMID 31168089]
   input: GNAI1 [PMID 31168089]
   occurs in: non-motile cilium membrane [PMID 22072986]
   part of: smoothened signaling pathway [PMID 31168089]
   small-molecule activator (+): cholesterol
   directly positively regulates (+) step 2 (GNAI1 G protein activity) [PMID 31168089]
   indirectly negatively regulates (-) step 7 (GPR161 G protein-coupled receptor activity) [PMID 31168089]
   indirectly positively regulates (+) step 4 (DYRK2 protein serine/threonine kinase activity) [PMID 31168089]

2. G protein activity, enabled by GNAI1 [PMID 33762731]
   occurs in: cytoplasmic side of plasma membrane [PMID 12135370]
   part of: adenylate cyclase-inhibiting G protein-coupled receptor signaling pathway [PMID 34239069]
   directly negatively regulates (-) step 3 (ADCY3 adenylate cyclase activity) [PMID 33762731]

3. adenylate cyclase activity, enabled by ADCY3 [GO_REF:0000024]
   occurs in: non-motile cilium membrane [PMID 29311635]
   output: 3',5'-cyclic AMP [GO_REF:0000024]
   part of: adenylate cyclase-activating G protein-coupled receptor signaling pathway [GO_REF:0000024]

4. protein serine/threonine kinase activity, enabled by DYRK2 [PMID 38968120]
   input: GLI2 [PMID 38968120]
   part of: positive regulation of smoothened signaling pathway [PMID 38968120]
   directly negatively regulates (-) step 5 (SUFU protein sequestering activity) [PMID 35831023]

5. protein sequestering activity, enabled by SUFU [PMID 38968120]
   input: GLI2 [PMID 38968120]
   occurs in: cytoplasm [PMID 10559945]
   part of: negative regulation of smoothened signaling pathway [PMID 38968120]
   directly negatively regulates (-) step 6 (GLI2 DNA-binding transcription activator activity, RNA polymerase II-specific) [PMID 38968120]

6. DNA-binding transcription activator activity, RNA polymerase II-specific, enabled by GLI2 [PMID 15994174]
   occurs in: nucleus [PMID 38968120]
   part of: smoothened signaling pathway [PMID 38968120]

7. G protein-coupled receptor activity, enabled by GPR161 [PMID 38326651]
   input: GNAS [PMID 38326651]
   occurs in: non-motile cilium membrane [PMID 40384633]
   part of: adenylate cyclase-activating G protein-coupled receptor signaling pathway (part of negative regulation of smoothened signaling pathway) [PMID 38326651]

8. protein sequestering activity, enabled by SMO [PMID 39138140]
   input: PRKACA [PMID 39138140]
   occurs in: non-motile cilium membrane [PMID 22072986]
   part of: smoothened signaling pathway [PMID 39138140]
   directly negatively regulates (-) step 9 (PRKACA cAMP-dependent protein kinase activity) [PMID 39138140]

9. cAMP-dependent protein kinase activity, enabled by PRKACA [PMID 16705181]
   part of: negative regulation of smoothened signaling pathway [PMID 16705181]
   small-molecule activator (+): 3',5'-cyclic AMP

Gene products: ADCY3, DYRK2, GLI2, GNAI1, GNAS, GPR161, PRKACA, SMO, SUFU

Model: Smoothened (SMO) activation by cholesterol triggers a signaling that promotes (1) GLI2 transcription activator activity via phosphorylation of GLI2 by DYRK2 and (2) inhibits the smoothened signaling inhibitor GPR161 (Human).